Organism: Penicillium roqueforti LCP96 04111

Genes, in cluster order
- rusF (LCP9604111_6969; XP_038926971.1): cytochrome P450 monooxygenase RusF
- rusA (LCP9604111_6970; XP_038926972.1): polyketide synthase RusA
- rusD (LCP9604111_6971; XP_038926973.1): short-chain dehydrogenase/reductase RusD
- LCP9604111_6972 (XP_038926974.1): DUF3237 protein LCP9604111_6972
- rusG (LCP9604111_6973; XP_038926975.1): FAD-dependent monooxygenase RusG
- rusE (LCP9604111_6974; XP_038926976.1): FAD-linked oxidoreductase RusE
- rusC (LCP9604111_6975; XP_038926977.1): cupin domain-containing protein RusC
- rusB (LCP9604111_6976; XP_038926978.1): short-chain dehydrogenase/reductase RusB
- rusH (LCP9604111_6977; XP_038926979.1): transcription factor RusH

References: PMID 40029258

The cluster makes roquesalin B (FunBGCs FBGC00785).